RHEA:82627: preandiloid A + A = preandiloid B + AH2

Left side:
- preandiloid A: CHEBI:232432; formula C25H34O5, charge 0; SMILES CC1=C2O[C@@]3(C)CC[C@H]4C(C)(C)[C@@H](O)CC[C@]4(C)[C@@H]3C[C@]2(C)C2=C(C(=O)OC2)C1=O
- A [hydrogen acceptor]: CHEBI:13193; formula R, charge 0; SMILES *
Right side:
- preandiloid B: CHEBI:232433; formula C25H32O5, charge 0; SMILES CC1=C2O[C@@]3(C)CC[C@H]4C(C)(C)C(=O)CC[C@]4(C)[C@@H]3C[C@]2(C)C2=C(C(=O)OC2)C1=O
- AH2 [hydrogen donor]: CHEBI:17499; formula H2R, charge 0; SMILES [H]*[H]
Reaction SMILES (left to right): [H][C@@]12C[C@]3(C)C4=C(C(=O)OC4)C(=O)C(C)=C3O[C@@]1(C)CC[C@@]1([H])C(C)(C)[C@@H](O)CC[C@]21C.*>>[H][C@@]12C[C@]3(C)C4=C(C(=O)OC4)C(=O)C(C)=C3O[C@@]1(C)CC[C@@]1([H])C(C)(C)C(=O)CC[C@]21C.[H]*[H]
Status: approved, chemically balanced.
Cross-references: MetaCyc RXN-16084

Literature: PMID:25216349
